Organism: Homo sapiens
Source: CellChatDB, pathway

Members (7):
- CD69, CLEC1B, CLEC2A, CLEC2B, CLEC2D, CLEC2L, KLRB1

Category: CLEC